Type: protein
Organism: Homo sapiens

Curated causal relations that act on it:
- CD44 (CD44 antigen) increases the expression of [this protein] by transcriptional regulation (indirect).
  Evidence (PMID 34418441; Homo sapiens, fibroblast, pancreatic ductal carcinoma cell): QRT-PCR data revealed that the CD44 KD in CAF-CM treated PC cells significantly decreased mRNA expression levels of CD44, OPN/SPP1, ALDH1A1, [this protein], KLF4, BMI1, and SOX2
- SPP1 (Osteopontin) increases the expression of [this protein] by transcriptional regulation (indirect).
  Evidence (PMID 34418441; Homo sapiens, fibroblast, pancreatic ductal carcinoma cell): The OPN/SPP1 KD CAF-CM treated cells significantly reduced the OPN/SPP1, ALDH1A1, [this protein], CD44, KLF4, SOX2, OCT3/4, SOX9, BMI1, and NANOG

Regulated entity: ALDH1A3
Identifier: P47895
Protein name: Retinaldehyde dehydrogenase 3